Possible Homo sapiens genes, matched automatically to the figure's text: LIMS1, GRB2, PTEN, ILK, GAB1, GAB2, SHC1, PDPK1, THEM4, CDC37, MCL1, TSC1, NOS3, MAP3K5, RAF1, BAD, CDKN1B, TSC2, MDM2, SFN, MAPK8IP1, YWHAE, CDKN1A, RHEB, BCL2, TP53, MTOR, EIF4EBP1, NANOG, CCND1, CTNNB1, EIF4E

Caption: PI3K/AKT signaling pathway. AKT activates nitric oxide through NOS3 and promotes vasodilation and angiogenesis. AKT interacts with CDKN1B, MAP3K8, MAPK8IP1, MDM2, and RAF1 proteins to form complexes and inhibits BAD, FKHR, GSK3, MAP3K5, MAPK8IP1, RAF1, and TSC1/2 to promote cell survival and growth, cell cycle progression, energy storage, protein synthesis, vasodilation, and angiogenesis
Paper: Unraveling the Mystery of Energy-Sensing Enzymes and Signaling Pathways in Tumorigenesis and Their Potential as Therapeutic Targets for Cancer. Zeenat Mirza, et al. Cells. 2024 Sep;13(17). PMC11394487, F7
Pathway figure: PI3K/AKT signaling pathway
